# Leucine Biosynthesis (SMP0000831, PW000811)

Organism: Escherichia coli
Category: Metabolite Pathway / Metabolic

## Description
Leucine biosynthesis involves a five-step conversion process starting with the valine precursor 2-keto-isovalerate interacting with acetyl-CoA and water through a 2-isopropylmalate synthase resulting in Coenzyme A, hydrogen Ion and 2-isopropylmalic acid. The latter compound reacts with isopropylmalate isomerase which dehydrates the compound resulting in a Isopropylmaleate. This compound reacts with water through a isopropylmalate isomerase resulting in 3-isopropylmalate. This compound interacts with a NAD-driven D-malate / 3-isopropylmalate dehydrogenase results in 2-isopropyl-3-oxosuccinate. This compound interacts spontaneously with hydrogen resulting in the release of carbon dioxide and ketoleucine. Ketoleucine interacts in a reversible reaction with L-glutamic acid through a branched-chain amino-acid aminotransferase resulting in Oxoglutaric acid and L-leucine. L-leucine can then be exported outside the cytoplasm through a transporter: L-amino acid efflux transporter. In the final step, ketoleucine can be catalyzed to form L-leucine by branched-chain amino-acid aminotransferase (IlvE) and tyrosine aminotransferase (TryB). L-Glutamic acid can also be transformed into oxoglutaric acid by these two enzymes. Tyrosine aminotransferase can be suppressed by lecuine, and inhibited by 2-keto-isovarlerate and its end product, tyrosine. 2-ketoisocaproate can not be introduced if 2-keto-isovarlerate inhibit TyrB and IlvE is absent.

## Reactions
1. Water + 3-Methyl-2-oxovaleric acid + Acetyl-CoA => Coenzyme A + Hydrogen Ion + 2-Isopropylmalic acid; catalyst: 2-isopropylmalate synthase (leuA); EC 2.3.3.13
2. 2-Isopropylmalic acid => Water + Isopropylmaleate; catalyst: isopropylmalate isomerase (leuC, leuD); EC 4.2.1.33
3. Water + Isopropylmaleate => 3-Isopropylmalate; catalyst: isopropylmalate isomerase (leuC, leuD)
4. 3-Isopropylmalate + NAD => NADH + Hydrogen Ion + 2-Isopropyl-3-oxosuccinate; catalyst: 3-isopropylmalate dehydrogenase (leuB), D-malate dehydrogenase [decarboxylating] (dmlA); EC 1.1.1.85
5. Hydrogen Ion + 2-Isopropyl-3-oxosuccinate => Carbon dioxide + Ketoleucine; spontaneous
6. L-Glutamic acid + Ketoleucine => Oxoglutaric acid + L-Leucine; catalyst: branched-chain amino-acid aminotransferase (ilvE), tyrosine aminotransferase (tyrB); EC 2.6.1.42
7. Transport: L-Leucine [Cytosol] => L-Leucine [Periplasmic Space]; transporter: Uncharacterized protein YbjE (lysO)

## Linked pathways
Isoleucine Biosynthesis (SMP0000838) via 3-Methyl-2-oxovaleric acid

## Proteins
Branched-chain-amino-acid aminotransferase (ilvE, P0AB80); 3-isopropylmalate dehydrogenase (leuB, P30125); 3-isopropylmalate dehydratase small subunit (leuD, P30126); 2-isopropylmalate synthase (leuA, P09151); 3-isopropylmalate dehydratase large subunit (leuC, P0A6A6); Aromatic-amino-acid aminotransferase (tyrB, P04693); D-malate dehydrogenase [decarboxylating] (dmlA, P76251); Uncharacterized protein YbjE (lysO, P75826)

## Metabolites
2-Isopropyl-3-oxosuccinate; 2-Isopropylmalic acid; 3-Isopropylmalate; 3-Methyl-2-oxovaleric acid; Acetyl-CoA; Carbon dioxide; Coenzyme A; Hydrogen Ion; Isopropylmaleate; Ketoleucine; L-Glutamic acid; L-Leucine; NAD; NADH; Oxoglutaric acid; Water

## References
PMID 6171647, PMID 361681, PMID 1630901, PMID 9278503, PMID 16738553, PMID 2124684, PMID 9003442, PMID 8875643, PMID 9086278, PMID 9097040, PMID 3897211, PMID 392469, PMID 3550695, PMID 3521591, PMID 3907634, PMID 3308851